Regulon: AzrR regulon
Organism: Shewanella sp ANA-3
Source: RegPrecise 3
Regulator type: Transcription factor
Regulation mode: repressor
Size: 3 genes in 2 operons
Method: comparative genomics reconstruction; positions are relative to the first gene's start codon
Biological process: Superoxide stress response
Effector: Paraquat
Regulator family: [Other]
Regulator locus tag: Shewana3_3176
Regulog: AzrR - Shewanellaceae

Regulated operons:
- azrR. Site: CTTTATTTAATCTTGTAAAG at -104 (score 6.5). Genes: azrR (Shewana3_3176): putative transcriptional regulator of azoreductase, AsnC family.
- azr-SO3586. Site: CTTTACAAGATTAAATAAAG at -62 (score 6.5). Genes: azr (Shewana3_3177): NADPH-dependent FMN reductase; SO3586 (Shewana3_3178): Glyoxalase family protein.
